Organism: Rhizobium meliloti (strain 1021) (Ensifer meliloti) (Sinorhizobium meliloti)

Sub-pathway: L-histidine from 5-phospho-alpha-D-ribose 1-diphosphate
Step 1 of 9: ATP phosphoribosyltransferase, gene hisG (R00788), UniProt Q92RR6, EC 2.4.2.17
  1-(5-phospho-beta-D-ribosyl)-ATP + diphosphate = 5-phospho-alpha-D-ribose 1-diphosphate + ATP [RHEA:18473]
  Location: Cytoplasm
  Function: Catalyzes the condensation of ATP and 5-phosphoribose 1-diphosphate to form N'-(5'-phosphoribosyl)-ATP (PR-ATP). Has a crucial role in the pathway because the rate of histidine biosynthesis seems to be controlled primarily by regulation of HisG enzymatic activity (By similarity).
Step 1 of 9: ATP phosphoribosyltransferase regulatory subunit, gene hisZ (R00787), UniProt Q92KL6
  Location: Cytoplasm
  Function: Required for the first step of histidine biosynthesis. May allow the feedback regulation of ATP phosphoribosyltransferase activity by histidine (By similarity).
Step 2 of 9: Phosphoribosyl-ATP pyrophosphatase, gene hisE (R00050), UniProt Q92TB4, EC 3.6.1.31
  1-(5-phospho-beta-D-ribosyl)-ATP + H2O = 1-(5-phospho-beta-D-ribosyl)-5'-AMP + diphosphate + H(+) [RHEA:22828]
  Location: Cytoplasm
Step 3 of 9: Phosphoribosyl-AMP cyclohydrolase, gene hisI (R01419), UniProt Q92QB5, EC 3.5.4.19
  1-(5-phospho-beta-D-ribosyl)-5'-AMP + H2O = 1-(5-phospho-beta-D-ribosyl)-5-[(5-phospho-beta-D-ribosylamino)methylideneamino]imidazole-4-carboxamide [RHEA:20049]
  Cofactors: Mg(2+), Zn(2+)
  Location: Cytoplasm
  Evidence for the pathway: by sequence model
Step 4 of 9: 1-(5-phosphoribosyl)-5-[(5-phosphoribosylamino)methylideneamino] imidazole-4-carboxamide isomerase, gene hisA (R00052), UniProt Q92TB2, EC 5.3.1.16
  1-(5-phospho-beta-D-ribosyl)-5-[(5-phospho-beta-D-ribosylamino)methylideneamino]imidazole-4-carboxamide = 5-[(5-phospho-1-deoxy-D-ribulos-1-ylimino)methylamino]-1-(5-phospho-beta-D-ribosyl)imidazole-4-carboxamide [RHEA:15469]
  Location: Cytoplasm
Step 5 of 9: Imidazole glycerol phosphate synthase subunit HisF, gene hisF (R00051), UniProt Q92TB3, EC 4.3.2.10
  5-[(5-phospho-1-deoxy-D-ribulos-1-ylimino)methylamino]-1-(5-phospho-beta-D-ribosyl)imidazole-4-carboxamide + L-glutamine = D-erythro-1-(imidazol-4-yl)glycerol 3-phosphate + 5-amino-1-(5-phospho-beta-D-ribosyl)imidazole-4-carboxamide + L-glutamate + H(+) [RHEA:24793]
  Location: Cytoplasm
Step 5 of 9: Imidazole glycerol phosphate synthase subunit HisH, gene hisH (R00053), UniProt Q92TB1, EC 4.3.2.10, 3.5.1.2
  5-[(5-phospho-1-deoxy-D-ribulos-1-ylimino)methylamino]-1-(5-phospho-beta-D-ribosyl)imidazole-4-carboxamide + L-glutamine = D-erythro-1-(imidazol-4-yl)glycerol 3-phosphate + 5-amino-1-(5-phospho-beta-D-ribosyl)imidazole-4-carboxamide + L-glutamate + H(+) [RHEA:24793]
  L-glutamine + H2O = L-glutamate + NH4(+) [RHEA:15889]
  Location: Cytoplasm
  Function: IGPS catalyzes the conversion of PRFAR and glutamine to IGP, AICAR and glutamate. The HisH subunit catalyzes the hydrolysis of glutamine to glutamate and ammonia as part of the synthesis of IGP and AICAR. The resulting ammonia molecule is channeled to the active site of HisF.
  Evidence for the pathway: by sequence model
Step 6 of 9: Imidazoleglycerol-phosphate dehydratase, gene hisB (R00055), UniProt Q92TB0, EC 4.2.1.19
  D-erythro-1-(imidazol-4-yl)glycerol 3-phosphate = 3-(imidazol-4-yl)-2-oxopropyl phosphate + H2O [RHEA:11040]
  Location: Cytoplasm
  Evidence for the pathway: by sequence model
Step 7 of 9: Histidinol-phosphate aminotransferase 1, gene hisC1 (R02662), UniProt Q92MG0, EC 2.6.1.9
  L-histidinol phosphate + 2-oxoglutarate = 3-(imidazol-4-yl)-2-oxopropyl phosphate + L-glutamate [RHEA:23744]
  Cofactors: pyridoxal 5'-phosphate
Step 7 of 9: Histidinol-phosphate aminotransferase 2, gene hisC2 (R03268), UniProt Q92L21, EC 2.6.1.9
  L-histidinol phosphate + 2-oxoglutarate = 3-(imidazol-4-yl)-2-oxopropyl phosphate + L-glutamate [RHEA:23744]
  Cofactors: pyridoxal 5'-phosphate
Step 7 of 9: Histidinol-phosphate aminotransferase 3, gene hisC3 (RA0206), UniProt Q930J0, EC 2.6.1.9
  L-histidinol phosphate + 2-oxoglutarate = 3-(imidazol-4-yl)-2-oxopropyl phosphate + L-glutamate [RHEA:23744]
  Cofactors: pyridoxal 5'-phosphate
Step 9 of 9: Histidinol dehydrogenase, gene hisD (R00611), UniProt Q92S26, EC 1.1.1.23
  L-histidinol + 2 NAD(+) + H2O = L-histidine + 2 NADH + 3 H(+) [RHEA:20641]
  Cofactors: Zn(2+)
  Evidence for the pathway: by sequence model

Pathway: L-histidine biosynthesis (amino-acid biosynthesis) in Rhizobium meliloti (strain 1021) (Ensifer meliloti) (Sinorhizobium meliloti).
